KHDRBS1 (KH domain containing, RNA binding, signal transduction associated 1)
Signalling relations curated in SPIKE. Organism: Homo sapiens.

Upstream: PTK6 activates (+) KHDRBS1 by phosphorylation [Lukong 2005, PMID 16179349]
Interacts with: CREBBP (IP) [PMID 16713569]; JAK3 [PMID 9045636]; WBP4 [PMID 10748127]; PTPN6 (Y2H) [PMID 9045636, 17145710]; HNRNPK (IP) [PMID 12370808, 16713569]; FYN (IP) [PMID 7516469, 16713569]; EMG1 (Y2H) [PMID 16169070, 17145710]; PIK3R1 (IP) [PMID 9045636, 16713569]; HCK (Y2H) [PMID 17145710]; TUBB3 (IP) [PMID 16169070]; PLCG1 (IP) [PMID 9045636, 16713569]; TUBB4A (Y2H) [PMID 17145710]; GAS7 [PMID 16055720]; SMAD2 (Y2H) [PMID 15231748]; INSL3 (Y2H) [PMID 17145710]; RASA1 (IP) [PMID 16713569]; CD2BP2 [PMID 15105431]; PRMT1 (IP) [PMID 10748127, 16713569]; LYN (Y2H) [PMID 7516469, 17145710]; LCK (Y2H) [PMID 16888650, 17145710]; FNBP4 [PMID 10748127]; CRK (Y2H) [PMID 17145710]; GRB2 (IP) [PMID 16713569]; STUB1 (IP) [PMID 16169070]; CBL (Y2H) [PMID 9045636, 17145710]
Interacts with: SRC (IP) [PMID 7516469, 16713569]; STAT3 (IP) [PMID 16713569]; SMARCA2 (Y2H) [PMID 17145710]